MNXR185003: D-aminoacyl-tRNA deacylase

Reaction: D-Tryptophanyl-tRNA-Trp (MNXM1101130) + H2O (WATER) = D-tryptophan (MNXM1373) + a tRNATrp (MNXM90755)
Not balanced or not checked.
Compounds:
- D-Tryptophanyl-tRNA-Trp (MNXM1101130; seedM:cpd36993), C39H45N13O22P3*, charge -2, SMILES [*]OP(=O)([O-])OC[C@H]1O[C@@H](N2C=CC(N)=NC2=O)[C@H](O)[C@@H]1OP(=O)([O-])OC[C@H]1O[C@@H](N2C=CC(N)=NC2=O)[C@H](O)[C@@H]1OP(=O)([O-])OC[C@H]1O[C@@H](N2C=NC3=C(N)N=CN=C32)[C@H](OC(=O)[C@H]([NH3+])CC2=CNC3=CC=CC=C23)[C@@H]1O
- H2O (WATER; mnx:WATER), H2O, charge 0, SMILES [H]O[H]
- D-tryptophan (MNXM1373; chebi:57719), C11H12N2O2, charge 0, SMILES [NH3+][C@H](CC1=CNC2=C1C=CC=C2)C(=O)[O-]
- a tRNATrp (MNXM90755; metacycM:TRP-tRNAs), C28H34N11O21P3*, charge -3, SMILES [*]OP(=O)([O-])OC[C@H]1O[C@@H](N2C=CC(N)=NC2=O)[C@H](O)[C@@H]1OP(=O)([O-])OC[C@H]1O[C@@H](N2C=CC(N)=NC2=O)[C@H](O)[C@@H]1OP(=O)([O-])OC[C@H]1O[C@@H](N2C=NC3=C(N)N=CN=C32)[C@H](O)[C@@H]1O
EC numbers: 3.1.1.96 (D-aminoacyl-tRNA deacylase)

The same reaction in each source database:
- ModelSEED rxn43167: H2O + D-Tryptophanyl-tRNA-Trp = H+ + D-Tryptophan + TRP-tRNAs
